# host factor-I protein
KEGG ortholog K03666
Symbol: hfq

## Pathways
Quorum sensing (map02024)
RNA degradation (map03018)
Biofilm formation - Vibrio cholerae (map05111)

## Functional classification
KEGG Orthology (KO) > Brite Hierarchies > Protein families: genetic information processing > Messenger RNA biogenesis
KEGG Orthology (KO) > Brite Hierarchies > Protein families: genetic information processing > Chromosome and associated proteins
Messenger RNA biogenesis > Prokaryotic type > Bacterial mRNA degradation factors > Other RNA degradation factors > Chaperones
Chromosome and associated proteins > Prokaryotic type > Nucleoid associated proteins > Other nucleoid associated proteins

## Genes in model organisms
Escherichia coli K-12 MG1655: hfq
Bacillus subtilis subsp. subtilis 168: hfq
Pseudomonas aeruginosa PAO1: hfq
Synechocystis sp. PCC 6803: ssr3341

## Cross-references
COG: COG1923

## References
Sledjeski DD et al. Hfq is necessary for regulation by the untranslated RNA DsrA. J Bacteriol 183:1997-2005 (2001) doi:10.1128/JB.183.6.1997-2005.2001
